KCNJ5: innate immunity interactions
Curated in InnateDB. Organism: Homo sapiens.

- ADRB2 physically associates with KCNJ5 (physical association). coimmunoprecipitation, epithelial cell, embryonic kidney cell line, PMID 12297500
- DRD4 physically associates with KCNJ5 (physical association). coimmunoprecipitation, fibroblast, kidney, PMID 12297500
- KCNJ6 physically associates with KCNJ5 (physical association). coimmunoprecipitation, fibroblast, kidney, PMID 12297500